Organism: Geobacillus kaustophilus (strain HTA426)

Sub-pathway: L-glutamate 5-semialdehyde from L-glutamate
Step 1 of 2: Glutamate 5-kinase, gene proB (GK2048), UniProt Q5KYA3, EC 2.7.2.11
  L-glutamate + ATP = L-glutamyl 5-phosphate + ADP [RHEA:14877]
  Location: Cytoplasm
  Function: Catalyzes the transfer of a phosphate group to glutamate to form L-glutamate 5-phosphate.
  Evidence for the pathway: by sequence model
Step 2 of 2: Gamma-glutamyl phosphate reductase, gene proA (GK2049), UniProt Q5KYA2, EC 1.2.1.41
  L-glutamate 5-semialdehyde + phosphate + NADP(+) = L-glutamyl 5-phosphate + NADPH + H(+) [RHEA:19541]
  Location: Cytoplasm
  Function: Catalyzes the NADPH-dependent reduction of L-glutamate 5-phosphate into L-glutamate 5-semialdehyde and phosphate. The product spontaneously undergoes cyclization to form 1-pyrroline-5-carboxylate.
  Evidence for the pathway: by sequence model

Pathway: L-proline biosynthesis (amino-acid biosynthesis) in Geobacillus kaustophilus (strain HTA426).
